# Cytochrome P450, family 4, subfamily V, polypeptide 2 (gene CYP4V2, UniProt Q3MHQ3, BMDBP01552)

Organism: Bos taurus
Type: enzyme
General function: Secondary metabolites biosynthesis, transport and catabolism

## Associated metabolites
Heme